ZRSR2
Organism: Homo sapiens
Identifier: Q15696
Protein name: U2 small nuclear ribonucleoprotein auxiliary factor 35 kDa subunit-related protein 2

Regulation collected from pathway and interaction resources:
1. Binding partners, no direction known: CLK2 [HINT, HuRI, IntAct; PMID 34133714, 25416956, 32296183]; LUC7L2 [HINT, HuRI; PMID 34133714]; SDCBP2 [HuRI, IntAct; PMID 25416956, 31515488, 32296183]; SRPK1 [HINT, InnateDB, IntAct; PMID 23602568, 33961781]; SRPK2 [HINT, HuRI, InnateDB, IntAct; PMID 23602568, 33961781, 34133714, 25416956, 32296183]; SRRM4 [HINT, HuRI; PMID 34133714]; SRSF2 [HPRD, SPIKE; PMID 9237760, 16713569]; SSX2IP [HINT, IntAct; PMID 33961781, 25416956]; ZRSR2P1 [HINT, HuRI, IntAct; PMID 33961781, 32296183]

Intercellular roles and location: intracellular